Pathway figure: Interaction network for human CIBLIN transcriptional regulators
Paper: Genes conserved in bilaterians but jointly lost with Myc during nematode evolution are enriched in cell proliferation and cell migration functions. Albert J. Erives. Dev Genes Evol. 2015;225(5):259-273. PMC4568025, F2
Text mining of the figure suggests these Homo sapiens genes: CBFA2T2, FOXL1, NKX3-2, FOXC2, NKX3-1, GBX2, GSX1, HES1, ID3, MSC, L3MBTL4, L3MBTL1, ID1, PRRX2, POU6F2, SOX10, TCF15, MYCN, ETV6, HOXA2, SOX8, LMO4, TCF21, LBX1, GATAD1, MYCL, TFAM, SOX9, HOXB2, GLIS2, GLIS1, GLIS3, NPAS2, AEBP2, CLOCK, MYC, AFF1, AFF4, TADA3, PLAGL2, ZNF146, MED28, MED30, MNT, USF2, MED26, ZNF260, MED9, MED1, ZNF292, NFATC1, NFATC4, ZNF488, RREB1, NFE2L2, NFAT5, NFATC2, FOSB, MED29, YLPM1, NFATC3, NFE2L3, MED16, MED25, MED24, FOS, PHF1, RFX5, NRF1, RHD, TBX19, PHTF1, PFDN1, ESRRA, MSL3, GCM1, CREBL2, MSR1, GABPB1, ESRRB, PPARGC1B, RELB, BACH2, NFE2, NFKB2, MTF1, IDS, MNX1, NFKB1, PLAGL1

Caption: Interaction network for human CIBLIN transcriptional regulators. a Of the 1158 human CIBLIN genes (set 3, Table ), 101 have GO attributes associated with either “sequence-specific DNA binding transcription factor activity” (GO:0003700) or “Mediator complex” (GO:0016592). The top panel shows the interaction network for the human genes based on physical interaction interactome data, shared protein domains, predicted based on other species (e.g., studies in mouse and others); and pathway interactome. The bottom panel shows a subset of 56 genes that are most closely expressed with MYC (big yellow halo), MYCN (small yellow halo), MYCL (small yellow halo), or MNT (small pink halo) based on all available human transcriptome studies. The percent contribution of each study to the expression association map is predominantly associated with cancer transcriptomes (see Table ). b Co-expression network for 52 regulator genes (a subset of genes in Fig. 2a) co-expressed with MYC, MYCN, MYCL, and MNT (highlighted gene nodes in each corner) over 287 transcriptomic studies using human cells. The specific studies that contributed the most to the Pearson correlations between these genes are listed in Table and ranked by weight
